CARS1 (Homo sapiens): relations recorded in PathBank
The pairs below are inferred automatically from reactions and complexes. Any citations are for those, not for the pair itself.

CARS1 catalyses a step that precedes the step catalysed by ADSL; AK1; AMPD1 [PMID 1429593, 9857047, 11347887]; APRT; ASNS; DARS1; ENPP1; EPRS1; NARS1; PRPS1L1; SEPHS2.